enabled by Zfyve26 Mmus
GO-CAM causal activity model. Organism: Mus musculus.

Activities:
1. activity of Zfyve26 [PMID 25365221]
   is causally upstream of or within lysosome organization [PMID 25365221]

2. activity of Zfyve26 [PMID 25365221]
   is causally upstream of or within autophagosome organization [PMID 25365221]

3. activity of Spg11 [PMID 25365221]
   is causally upstream of or within autophagosome organization [PMID 25365221]

4. activity of Spg11 [PMID 25365221]
   is causally upstream of or within lysosome organization [PMID 25365221]

5. activity of Pi4kb [PMID 25365221]
   is causally upstream of or within lysosome organization [PMID 25365221]

6. protein kinase binding, enabled by Zfyve26 [PMID 25365221]

7. protein kinase binding, enabled by Spg11 [PMID 25365221]
Other statements:
- Pi4kb (located in Golgi apparatus) [PMID 25365221]
- Zfyve26 (located in early endosome) [PMID 25365221]
- Zfyve26 (located in late endosome) [PMID 25365221]
- Zfyve26 (located in lysosome) [PMID 25365221]

Gene products: Pi4kb, Spg11, Zfyve26